Candidate Homo sapiens genes, from OCR of the figure and alias matching: CDK2, CDK6, CDK4

Caption: The molecular pathway of cellular senescence. The infinite cell division and stressful stimuli can finally induce a replicative senescence and stress-induced senescence, respectively. Both of those two factors activate the transcription of p53 through a DNA damage response (DDR) which subsequently stimulates that of p21. On the other hand, telomere shortening and stress can also initiate the transcription of p16. Both activation of p16 and p21 then induces the phosphorylation of the retinoblastoma (Rb) protein which induces an increased expression of cyclin-dependent kinase 2 (CDK2) or CDK4/6 resulting in cell cycle arrest of the G1/S phase. Adrenocortical steroids, such as aldosterone, cortisol and adrenal androgen, were recently reported to induce cellular senescence. Cortisol can bind to glucocorticoid receptors (GR) leading to an increase in p53 transcription under the involvement of glucocorticoid response elements (GRE) []. GR can also mediate p21 transcription in a p53-inpendent manner though GRE or a CCAAT/enhancer binding protein (C/EBP) [,]. However, the mechanisms of aldosterone and adrenal androgen in the development of cellular senescence has remained unknown.
Paper: Cellular Senescence in Adrenocortical Biology and Its Disorders. Xin Gao, et al. Cells. 2021 Dec;10(12):3474. PMC8699888, F1
Pathway figure: Cellular Senescence in Adrenocortical Biology and Its Disorders
